ModelSEED biochemistry: reactions without an EC number (Primary Database) (part 107 of 108)

21104 reactions.

H2O + 2-O-Methyl-RNAs <=> a 2-O-methylated ribonucleoside 5'-monophosphate
  unnamed reaction, rxn60438; MetaCyc 3.1.26.2-RXN; not balanced as written (CPDFORMERROR)
NADPH + O2 + H+ + (2E)-4,8-dimethyl-4-hydroxynona-2,7-dienyl-quinolinone B => H2O + NADP + (4E)-1-(3,3-dimethyloxiran-2-yl)-3-hydroxy-3-methylhex-4-en-6-yl-quinolinone B
  unnamed reaction, rxn60439; MetaCyc RXN-23343
H+ + Charged-GLY-tRNAs + 1-[(2S)-2-amino-4-methylpentanamido]ethenyl(methoxy)phosphinate <=> A53868 + GLY-tRNAs
  unnamed reaction, rxn60440; MetaCyc RXN-12012
O2 + (R)-2-Hydroxyacid <=> H2O + CO2 + Fatty-Acids
  unnamed reaction, rxn60441; MetaCyc RXN-21180
O2 + Homoarginine => H2O + CO2 + delta-guanidovaleramide
  unnamed reaction, rxn60442; MetaCyc RXN-21801
(2Z,6Z,10Z,14Z,18Z,22Z,26Z,30Z,34E)-Decaprenyl diphosphate => GlcNAc-(1->4)-MurNAc-pentapeptide-diphospho-decaprenol
  unnamed reaction, rxn60443; MetaCyc 2.4.1.129-RXN; not balanced as written (MI:C:-40/H:-63/N:-8/O:-21|CI:1)
S-Adenosyl-L-methionine + Acetyl-CoA + 2 H+ + 3 Malonyl-CoA + Polyketide-ACP-Proteins <=> H2O + 4 CoA + 3 CO2 + S-Adenosyl-homocysteine + 3-methylorsellinoyl-[pks]
  unnamed reaction, rxn60444; MetaCyc RXN-22756
H2O + succanimate => NH3 + Succinate
  unnamed reaction, rxn60445; dG'0 -5.4 +/- 0.8 kcal/mol (eQuilibrator); MetaCyc RXN-20069
PPi + microcin C intermediate 1 => ATP + H+ + microcin C precursor peptide (MccA)
  unnamed reaction, rxn60446; MetaCyc RXN-23324
O2 + 2 H+ + 2 FERROCYTOCHROME-B5 + 4alpha-hydroxymethyl-5alpha-cholest-7-en-3beta-ol <=> 2 H2O + 2 FERRICYTOCHROME-B5 + 4alpha-formyl-5alpha-cholest-7-en-3beta-ol
  unnamed reaction, rxn60447; MetaCyc RXN-21163
a medium-chain (3S)-3-hydroxy-2-methylacyl-CoA <=> H2O + a medium-chain (2E)-2-methyl-2-enoyl-CoA
  unnamed reaction, rxn60448; MetaCyc RXN-21780
CMP-KDO + lipid IVA (H. pylori) => CMP + H+ + alpha-Kdo-(2->6)-lipid IVA (H. pylori)
  unnamed reaction, rxn60449; MetaCyc RXN2DNV-4
O2 + 2 H+ + 2 FERROCYTOCHROME-B5 + (24E)-4alpha-hydroxymethyl-stigmasta-7,24(241)-dien-3beta-ol <=> 2 H2O + 2 FERRICYTOCHROME-B5 + (24E)-4alpha-formyl-stigmasta-7,24(241)-dien-3beta-ol
  unnamed reaction, rxn60450; MetaCyc RXN-22201
H2O + NAD + Purine <=> NADH + 2 H+ + 8-hydroxypurine
  unnamed reaction, rxn60451; MetaCyc RXN-8753
O2 + Reduced flavin + 4-O-demethylsphaerophorin <=> 2 H2O + H+ + Flavin + 4-O-demethylgrayanate
  unnamed reaction, rxn60452; MetaCyc RXN-22731
H2O + 4-acetylnivalenol <=> Acetate + H+ + nivalenol
  unnamed reaction, rxn60453; MetaCyc RXN-17055
O2 + Germacrene A acid + Reduced flavin <=> H2O + H+ + Flavin + 8alpha-hydroxygermacra-1(10),4,11(13)-trien-12-oate
  unnamed reaction, rxn60454; MetaCyc RXN-20049
O2 + H+ + 2 Reduced-ferredoxins + 6-aminobenzene-1,2,4-triol <=> 2 H2O + 2 Oxidized-ferredoxins + 2-amino-6-hydroxy-1,4-benzoquinone
  unnamed reaction, rxn60455; MetaCyc RXN-23296
O2 + (15R)-hydroxyeicosapentaenoate => (5S,6E,8Z,11Z,13E,15R)-5-hydroperoxy-15-hydroxyicosa-6,8,11,13-tetraenoate
  unnamed reaction, rxn60456; MetaCyc RXN-20580
Vanillylamine + (6E)-9-methyldec-6-enoyl-CoA <=> CoA + H+ + Homocapsaicin
  unnamed reaction, rxn60457; dG'0 -5.4 +/- 0.6 kcal/mol (eQuilibrator); MetaCyc RXN-21140
ATP + CoA + Valproic acid <=> PPi + AMP + valproyl-CoA
  unnamed reaction, rxn60458; dG'0 -2.8 +/- 0.4 kcal/mol (eQuilibrator); MetaCyc RXN-21763
UDP-glucose + [alpha-D-Glu-(1->6)]3-alpha-D,D-Hep-(1->3)-beta-L-Fuc-(1->3)-alpha-D-GlcNAc-diphospho-ditrans,octacis-undecaprenol <=> UDP + H+ + alpha-D-Glu-(1->3)-[alpha-D-Glu-(1->6)]3-alpha-D,D-Hep-(1->3)-beta-L-Fuc-(1->3)-alpha-D-GlcNAc-diphospho-ditrans,octacis-undecaprenol
  unnamed reaction, rxn60459; dG'0 -1.4 +/- 0.6 kcal/mol (eQuilibrator); MetaCyc RXN2DNV-22
H2O + Benzocaine => H+ + Ethanol + ABEE
  unnamed reaction, rxn60460; dG'0 -5.4 +/- 0.7 kcal/mol (eQuilibrator); MetaCyc RXN-22181
O2 + 2-Oxoglutarate + a 5-formylcytosine in DNA <=> CO2 + Succinate + H+ + a 5-carboxycytosine in DNA
  unnamed reaction, rxn60461; MetaCyc RXN-23270
5 NADPH + Acetyl-CoA + 9 H+ + 4 Malonyl-CoA => 4 H2O + 5 NADP + 5 CoA + 3 CO2 + 7-methylmellein
  unnamed reaction, rxn60462; MetaCyc RXN-21096
CoA + (7R,11S,16S)-7-hydroxy-ent-kauran-11,16-epoxy-19-oyl-AMP <=> AMP + H+ + (7R,11S,16S)-7-hydroxy-ent-kauran-11,16-epoxy-19-oyl-CoA
  unnamed reaction, rxn60463; MetaCyc RXN-21744
GDP-mannose + beta-Glc-(1->4)-Kdo-(2->4)-Kdo-(2->6)-[lipid A] (Brucella) <=> GDP + H+ + beta-Glc-(1->4)-Kdo-(2->4)-[alpha-Man-(1->5)]-Kdo-(2->6)-[lipid A] (Brucella)
  unnamed reaction, rxn60464; MetaCyc RXN2B4Q-64
Tropine + (R)-3-(phenyl)lactate glucoside <=> D-Glucose + Littorine
  unnamed reaction, rxn60465; dG'0 -0.2 +/- 0.3 kcal/mol (eQuilibrator); MetaCyc RXN-8254
H2O + ATP + L-Glutamine + UDP-3-acetamido-2-(seryl)amino-2,3-dideoxy-alpha-D-glucuronate => ADP + Phosphate + L-Glutamate + H+ + UDP-3-acetamido-2,3-dideoxy-2-(seryl)amino-alpha-D-glucuronamide
  unnamed reaction, rxn60466; dG'0 -5.7 +/- 0.6 kcal/mol (eQuilibrator); MetaCyc RXN-22159
Sucrose + Maltose <=> D-Fructose + Panose
  unnamed reaction, rxn60467; dG'0 -4.4 +/- 1.6 kcal/mol (dGPredictor); MetaCyc RXN-23249
H2O + an N-(acyl)ethanolamine plasmalogen <=> Fatty-Acids + a 2-lyso-(N-acyl)ethanolamine plasmalogen
  unnamed reaction, rxn60468; MetaCyc RXN-20548
UDP-xylose + apo-ACP <=> UDP + H+ + Core-Protein-L-Ser-Xyl
  unnamed reaction, rxn60469; MetaCyc RXN-21076; not balanced as written (MI:C:3/H:5/N:1/O:1/R:1|CI:1)
UDP-D-galactopyranose + beta-D-GalNAc-(1->4)-alpha-D-Gal-(1->3)-alpha-D-GalNAc-PP-Und <=> UDP + H+ + beta-D-Gal-(1->3)-beta-D-GalNAc-(1->4)-alpha-D-Gal-(1->3)-alpha-D-GalNAc-PP-Und
  unnamed reaction, rxn60470; dG'0 -1.5 +/- 0.5 kcal/mol (eQuilibrator); MetaCyc RXN-22138
O2 + 2-Oxoglutarate + (R)-3-[(carboxylmethyl)amino]butanoate => CO2 + Succinate + (R)-3-{[carboxy(hydroxy)methyl]amino}butanoate
  unnamed reaction, rxn60471; MetaCyc RXN-22658
15alpha-stemmadenine intermediate I <=> intermediate III
  unnamed reaction, rxn60472; MetaCyc RXN-19986
H2O + NADP + (2R)-2-hydroxy-4-oxobutanoate => NADPH + 2 H+ + L-Malate
  unnamed reaction, rxn60473; dG'0 -8.6 +/- 0.5 kcal/mol (eQuilibrator); MetaCyc RXN-23224
H2O + 2-(5Z,8Z,11Z,14Z-eicosatetraenoyl)-sn-glycero-3-phosphate => Phosphate + 2-Arachidonoylglycerol
  unnamed reaction, rxn60474; dG'0 -3.7 +/- 0.3 kcal/mol (eQuilibrator); MetaCyc RXN-20529
NADPH + H+ + Trinitrotoluene => H2O + NADP + 4-NO-2,6-dinitrotoluene
  2,4,6-trinitrotoluene 4-nitroreductase, rxn60475; MetaCyc RXN-9746
H2O + beta-(1->2)-glucotetraose <=> 2 Sophorose
  unnamed reaction, rxn60476; dG'0 -3.1 +/- 0.5 kcal/mol (eQuilibrator); MetaCyc RXN-21052
16-deoxyversicolorin A epoxide <=> (4S,8R)-2,19-dihydroxy-7,9-dioxapentacyclo[10.8.0.03,10.04,8.04,19]icosa-1,3(10),5,11,14,16-hexaene-13,18,20-trione
  unnamed reaction, rxn60477; MetaCyc RXN-21582
H2O + 6'-sialyllactose => LACT + Neu5Ac
  unnamed reaction, rxn60478; MetaCyc RXN1P3V-74
H+ + prestrychnine <=> 2 H2O + Strychnine
  unnamed reaction, rxn60479; MetaCyc RXN-22117
O2 + 2 L-Ascorbate + 4-hydroxyamphetamine => H2O + 2 H+ + 2 Ascorbate radical + 4-hydroxynorephedrine
  unnamed reaction, rxn60480; MetaCyc RXN-19389
ACYL-COA + a C8-hydroxy antimycin <=> CoA + an antimycin
  unnamed reaction, rxn60481; MetaCyc RXN-23194
O2 + 6-Deoxocathasterone + Reduced flavin <=> 2 H2O + H+ + Flavin + 22alpha-Hydroxy-5alpha-campestan-3-one
  unnamed reaction, rxn60482; MetaCyc RXN-4228
H2O + Q (nucleoside) <=> Base Q + RIBOSE
  unnamed reaction, rxn60483; dG'0 -2.6 +/- 0.5 kcal/mol (eQuilibrator); MetaCyc RXN-21033
NADH + O2 + L-Pipecolate => H2O + NAD + N-hydroxy-L-pipecolate
  unnamed reaction, rxn60484; MetaCyc RXN-21030
7 H+ + 8 Malonyl-CoA => 2 H2O + 8 CoA + 8 CO2 + laccaic acid anthrone
  unnamed reaction, rxn60485; MetaCyc RXN-21545
GDP-mannose + beta-D-Gal-(1->3)-alpha-D-GlcNAc-diphospho-ditrans,octacis-undecaprenol <=> GDP + H+ + alpha-D-Man-(1->4)-beta-D-Gal-(1->3)-alpha-D-GlcNAc-PP-Und
  unnamed reaction, rxn60486; MetaCyc RXN-22096
ATP + UDP-N-acetylmuramoyl-L-alanyl-D-gamma-glutamyl-meso-2-6-diaminopimelate + D-Alanyl-(R)-lactate <=> ADP + Phosphate + H+ + UDP-N-acetyl-alpha-D-muramoyl-L-alanyl-gamma-D-glutamyl-meso-2,6-diaminopimeloyl-D-alanyl-D-lactate
  unnamed reaction, rxn60487; dG'0 -4.9 +/- 0.5 kcal/mol (eQuilibrator); MetaCyc RXN-22608
H2O + Arabinoxylan <=> alpha-L-arabinosyl-(1->2)-beta-D-xylosyl-(1->4)-D-xylose
  unnamed reaction, rxn60488; MetaCyc RXN-23173; not balanced as written (MI:C:-20/H:-32/O:-17/R:-2)
H2O + DNA-3-methyladenines <=> 3-Methyladenine + DNA-containing-abasic-Sites
  unnamed reaction, rxn60489; MetaCyc RXN0-5189; not balanced as written (MI:C:10/H:14/O:10/P:2/R:2|CI:-2)
Dihydrobiopterin <=> 7,8-Dihydrobiopterin
  unnamed reaction, rxn60490; MetaCyc RXN-21000
S-Adenosyl-homocysteine + H+ + (1R,2S)-N-methylephedrine => S-Adenosyl-L-methionine + Ephedrine
  unnamed reaction, rxn60491; MetaCyc RXN-21528
2 Acetyl-CoA + alpha-D-Gal-(1->4)-alpha-Neu5Ac-(2->3)-beta-D-galactosyl-(1->3)-N-acetyl-alpha-D-galactosaminyl-PP-Und <=> 2 CoA + alpha-D-Gal-(1->4)-alpha-Neu5,7,9Ac3-(2->3)-beta-D-galactosyl-(1->3)-N-acetyl-alpha-D-galactosaminyl-PP-Und
  unnamed reaction, rxn60492; MetaCyc RXN-22075
FORMYL-THF-GLU-N + UDP-2-acetamido-4-amino-2,4,6-trideoxy-alpha-D-galactose <=> H+ + THF-GLU-N + UDP-2-acetamido-4-formamido-2,4,6-trideoxy-alpha-D-galactose
  unnamed reaction, rxn60493; MetaCyc RXN-22588
ATP + H+ + D-glycero-alpha-D-galacto-heptose 1-phosphate <=> PPi + ADP-D-glycero-alpha-D-galacto-heptose
  unnamed reaction, rxn60494; dG'0 -2.4 +/- 1.6 kcal/mol (dGPredictor); MetaCyc RXN-23151
evatromonoside + UDP-alpha-D-digitoxose <=> UDP + H+ + digitoxigenin didigitoxoside
  unnamed reaction, rxn60495; dG'0 -2.1 +/- 0.5 kcal/mol (eQuilibrator); MetaCyc RXN-20978
O2 + 2 L-Ascorbate + Peptide-C-terminal-Glycines <=> H2O + 2 H+ + 2 Ascorbate radical + CPD-8528
  unnamed reaction, rxn60496; MetaCyc PEPTIDYLGLYCINE-MONOOXYGENASE-RXN
5 Isopentenyldiphosphate + Geranylgeranyl diphosphate <=> 5 PPi + tri-trans,penta-cis-nonaprenyl diphosphate
  unnamed reaction, rxn60497; MetaCyc RXN-21511; not balanced as written (CI:10000003)
O2 + H+ + 4-Hydroxypheoxyacetate + NADH-P-OR-NOP <=> H2O + Glycolate + Chinone + NAD-P-OR-NOP
  unnamed reaction, rxn60498; MetaCyc RXN-22060
Bactoprenyl diphosphate => N-acetylmuramoyl-L-alanyl-D-isoglutaminyl-N-(beta-D-asparaginyl)-L-lysyl-D-alanine-diphosphoundecaprenyl-N-acetylglucosamine
  unnamed reaction, rxn60499; MetaCyc RXN-22556; not balanced as written (MI:C:-40/H:-67/N:-10/O:-19|CI:-1)
NADP + SEP-328 <=> NADPH + H+ + 6-N-(4'-dehydro-L-glycero-beta-D-manno-heptosyl)-adenine
  unnamed reaction, rxn60500; dG'0 2.2 +/- 0.4 kcal/mol (eQuilibrator); MetaCyc RXN-23135
Shikimate => H2O + (4R,5R)-4,5-Dihydroxycyclohexa-1(6),2-diene-1-carboxylate
  unnamed reaction, rxn60501; MetaCyc RXN-20416
H2O <=> a fucan with alpha-(1->4) bonds
  unnamed reaction, rxn60502; MetaCyc RXN-20950; not balanced as written (MI:C:24/H:30/O:16/R:10)
Acceptor + 17beta-hydroxyandrostan-1,3-dione <=> Donor-H2 + 5alpha-androstan-1,3,17-trione
  unnamed reaction, rxn60503; MetaCyc RXN-21489; not balanced as written (CPDFORMERROR)
Acceptor + Menaquinols <=> Donor-H2 + Menaquinones
  unnamed reaction, rxn60504; MetaCyc RXN-23118; not balanced as written (CPDFORMERROR)
O2 + 2 H+ + 34alpha-deoxy-rifamycin W + 2 Reduced-ferredoxins <=> H2O + Rifamycin W + 2 Oxidized-ferredoxins
  unnamed reaction, rxn60505; MetaCyc RXN-9606
H2O + NAD + 22-oxocholest-4-en-3-one => NADH + 2 H+ + 3-oxochol-4-en-24-oate
  unnamed reaction, rxn60506; dG'0 -8.6 +/- 0.4 kcal/mol (eQuilibrator); MetaCyc RXN-21470
2-heptyl-1-hydroxy-4(1H)-quinolinone <=> 2-Heptyl-4-hydroxyquinoline-N-oxide
  unnamed reaction, rxn60507; MetaCyc RXN-22028
aldehydo-N-glycolylneuraminate <=> Pyruvate + N-glycolyl-D-mannosamine
  unnamed reaction, rxn60508; dG'0 1.2 +/- 0.5 kcal/mol (eQuilibrator); MetaCyc RXN-22515
2 H2O + protectin DX => 4 GSH + (10S,17S)-diHpDHA
  unnamed reaction, rxn60509; MetaCyc RXN-23030; not balanced as written (MI:C:-40/H:-60/N:-12/O:-24/S:-4|CI:4)
NADPH + H+ + (2E,13Z)-docosadienoyl-CoA => NADP + (13Z)-docos-13-enoyl-CoA
  unnamed reaction, rxn60510; dG'0 -15.5 +/- 0.4 kcal/mol (eQuilibrator); MetaCyc RXN-20382
O2 + Reduced flavin + N-(8'-oxogeranyl)-L-glutamate <=> H2O + 2 H+ + Flavin + N-(7'-carboxy-7'-demethylgeranyl)-L-glutamate
  unnamed reaction, rxn60511; MetaCyc RXN-20904
H2O + (13E)-8alpha-hydroxylabda-13-en-15-yl diphosphate => PPi + labdenediol
  labdenediol synthase, rxn60512; MetaCyc RXN18C3-50
H+ + N6-tuberculosinyladenosine => 1-tuberculosinyladenosine
  unnamed reaction, rxn60513; MetaCyc RXN-21439
NADP + 11beta-hydroxydihydrotestosterone <=> NADPH + H+ + 11beta-Hydroxytestosterone
  unnamed reaction, rxn60514; MetaCyc RXN-22009
H2O + DNA-containing-diamino-hydro-formamidops <=> 2 H+ + 2,6-Diamino-4-hydroxy-5-(N-methyl)formamidopyrimidine + 5-Phospho-terminated-DNAs + 4-keto-2-pentenal + 3-Prime-Phosphate-Terminated-DNAs
  unnamed reaction, rxn60515; MetaCyc 3.2.2.23-RXN
3 H2O + NAD + DsrC-trisulfides <=> NADH + H+ + Sulfite + DsrC-L-Cysteine
  unnamed reaction, rxn60516; MetaCyc RXN-17803
H2O + Picolinic acid + Acceptor <=> Donor-H2 + 6-hydroxypicolinate
  unnamed reaction, rxn60517; MetaCyc RXN-20887; not balanced as written (CPDFORMERROR)
Isovaleryl-CoA + sucrose-3-lauroyl-4-isovalerate <=> CoA + sucrose-3-lauroyl-4-isovaleroyl-3'-isovalerate
  sucrose-3-lauroyl-4-isovaleroyl-3'-isovaleoryltransferase, rxn60518; dG'0 0.2 +/- 0.6 kcal/mol (eQuilibrator); MetaCyc RXN18C3-35
L-Ascorbate + Acceptor <=> Donor-H2
  unnamed reaction, rxn60519; MetaCyc RXN-21402; not balanced as written (CPDFORMERROR)
ADP-L-glycero-D-manno-heptose + an alpha-Hep-(1->5)-[alpha-Kdo-(2->4)]-alpha-Kdo-(2->6)-[lipid A] <=> ADP + H+ + an alpha-Hep-(1->3)-alpha-Hep-(1->5)-[alpha-Kdo-(2->4)]-alpha-Kdo-(2->6)-[lipid A]
  unnamed reaction, rxn60520; MetaCyc RXN-22477
H+ + Charged-GLT-tRNAs + Protein-Serines <=> GLT-tRNAs + a [protein]-3-O-(L-glutamyl)-L-serine
  unnamed reaction, rxn60521; MetaCyc RXN-22988
NADP + (3R)-3-hydroxyhexatriacontanoyl-CoA <=> NADPH + H+ + 3-oxohexatriacontanoyl-CoA
  unnamed reaction, rxn60522; dG'0 6.3 +/- 0.3 kcal/mol (eQuilibrator); MetaCyc RXN-20349
UDP-glucose + 3-hydroxy-3-methylbutanenitrile <=> UDP + H+ + epidermin
  unnamed reaction, rxn60523; MetaCyc RXN-20864
NADP + D-Pinitol <=> NADPH + H+ + 4-O-methyl-D-myo-inosose
  unnamed reaction, rxn60524; dG'0 2.2 +/- 0.4 kcal/mol (eQuilibrator); MetaCyc RXN-12208
Acceptor + 16alpha,22,26-trihydroxycholesterol <=> Donor-H2 + furostanol-26-alcohol
  unnamed reaction, rxn60525; MetaCyc RXN18C3-237; not balanced as written (CPDFORMERROR)
H2O + Monolinuron => CO2 + 4-Chloroaniline + N,O-dimethylhydroxylamine
  unnamed reaction, rxn60526; MetaCyc RXN-21374
NADP + 5alpha-pregnan-17alpha-3,20-dione-17-ol <=> NADPH + H+ + 17alpha-Hydroxyprogesterone
  unnamed reaction, rxn60527; MetaCyc RXN-21973
H2O + a beta-L-Arap-(1->3)-alpha-L-Ara-[arabinogalactan] <=> a cleaved type II arabinogalactan + beta-L-Arap-(1->3)-L-Araf
  unnamed reaction, rxn60528; MetaCyc RXN-22460; not balanced as written (CPDFORMERROR)
CMP-N-acetylneuraminate + a [protein with EGF-like domain]-3-O-[beta-D-galactosyl-(1->4)-N-acteyl-beta-D-glucosaminyl-(1->3)-alpha-L-fucosyl]-(L-serine/L-threonine) <=> CMP + H+ + a [protein with EGF-like domain]-3-O-[N-acetyl-alpha-neuraminyl-(2->3)-beta-D-galactosyl-(1->4)-N-acteyl-beta-D-glucosaminyl-(1->3)-alpha-L-fucosyl]-(L-serine/L-threonine)
  unnamed reaction, rxn60529; MetaCyc RXN-22966
H2O + alpha-Kdo-(2->4)-alpha-Kdo-(2->6)-lipid A form C (P. putida) => H+ + (3R)-3-hydroxydecanoic acid + alpha-Kdo-(2->4)-alpha-Kdo-(2->6)-lipid A form D (P. putida)
  unnamed reaction, rxn60530; dG'0 -7.2 +/- 0.6 kcal/mol (eQuilibrator); MetaCyc RXN-20794
Isobutyryl-CoA + sucrose-2-(2-methyl)butyryl-4-(2-methyl)butyryl-3-(6-methyl)heptanoate <=> CoA + sucrose-2-(2-methyl)butyryl-4-(2-methyl)butyryl-3-(6-methyl)heptanoyl-6-isobutyrate
  unnamed reaction, rxn60531; dG'0 -1.3 +/- 0.6 kcal/mol (eQuilibrator); MetaCyc RXN18C3-113
H2O + CPD-15982 => D-Glucose + D-glucose-6-phosphate
  unnamed reaction, rxn60532; dG'0 -4.9 +/- 0.6 kcal/mol (eQuilibrator); MetaCyc MALTOSE-6-PHOSPHATE-GLUCOSIDASE-RXN
NADH + O2 + 2 H+ + 4-(propan-2-yl)aniline => NAD + NH3 + 4-isopropylcatechol
  unnamed reaction, rxn60533; MetaCyc RXN-21356
GDP-mannose + beta-D-Glc-(1->3)-alpha-D-GalNAc-PP-Und <=> GDP + H+ + beta-D-Man-(1->4)-beta-D-Glc-(1->3)-alpha-D-GalNAc-PP-Und
  unnamed reaction, rxn60534; MetaCyc RXN-21957
2-Oxoglutarate + UDP-2-acetamido-3-amino-2,3-dideoxy-alpha-D-glucopyranose <=> L-Glutamate + UDP-2-deoxy-2-acetamido-3-dehydro-alpha-D-glucopyranose
  unnamed reaction, rxn60535; dG'0 -6.6 +/- 0.6 kcal/mol (eQuilibrator); MetaCyc RXN-22424
O2 + H+ + Cl- + FADH2 + (+)-isomalbrancheamide B => 2 H2O + FAD + (+)-malbrancheamide
  unnamed reaction, rxn60536; MetaCyc RXN-22945
4 O2 + 11 H+ + 10 Reduced-ferredoxins + 25-acetylchaxamycin C <=> 6 H2O + CO2 + 10 Oxidized-ferredoxins + chaxamycin D
  unnamed reaction, rxn60537; MetaCyc RXN-20295
O2 + Docosahexaenoic acid + Donor-H2 <=> H2O + Acceptor + 10-HDoHE
  unnamed reaction, rxn60538; MetaCyc RXN-23510; not balanced as written (CPDFORMERROR)
O2 + Pyoverdine I => H2O + CO2 + succinamide-pyoverdine I
  unnamed reaction, rxn60539; MetaCyc RXN-20772; not balanced as written (MI:C:1/H:4/N:1|CI:1)
ATP + CoA + Chrysanthemic acid <=> PPi + AMP + (1R,3R)-chrysanthemoyl CoA
  unnamed reaction, rxn60540; dG'0 -2.8 +/- 0.4 kcal/mol (eQuilibrator); MetaCyc RXN-12676
UDP-N-acetylglucosamine + beta-D-GalNAc-(1->3)-alpha-D-Gal-(1->4)-beta-D-Gal-(1->3)-alpha-D-GalNAc-PP-Und <=> UDP + H+ + alpha-D-GlcNAc-(1->3)-beta-D-GalNAc-(1->3)-alpha-D-Gal-(1->4)-beta-D-Gal-(1->3)-alpha-D-GalNAc-PP-Und
  unnamed reaction, rxn60541; MetaCyc RXN-21941
H2S + [hydroxy(sulfanidyl)sulfanylidene-lambda5-arsanyl]sulfanide => H2O + [disulfanidyl(sulfanylidene)-lambda5-arsanyl]sulfanide
  unnamed reaction, rxn60542; MetaCyc RXN-22406
L-Cysteine + (R)-4'-phosphopantothenoyl-cytidylate => CMP + 2 H+ + (R)-4'-Phosphopantothenoyl-L-cysteine
  unnamed reaction, rxn60543; MetaCyc RXN-22915
O2 + 2 H+ + 2 Reduced-ferredoxins + Rif5 intermediate 2 <=> H2O + 2 Oxidized-ferredoxins + Rif5 intermediate 3
  unnamed reaction, rxn60544; MetaCyc RXN-20250
Acceptor + 13,14-dihydro-prostaglandin E3 <=> Donor-H2 + 15-dehydro-13,14-dihydro-prostaglandin E3
  unnamed reaction, rxn60545; MetaCyc RXN-23489; not balanced as written (CPDFORMERROR)
4 NADH + O2 + 4 Cu2+ => 2 H2O + 4 NAD + 4 Cu(I)
  unnamed reaction, rxn60546; MetaCyc RXN0-7363
UDP-glucose + alpha-D-Galactosyl-diphosphoundecaprenol <=> UDP + H+ + beta-D-Glc-(1->3)-alpha-D-Gal-PP-Und
  unnamed reaction, rxn60547; dG'0 -1.4 +/- 0.6 kcal/mol (eQuilibrator); MetaCyc RXN-21322
dTDP-rhamnose + alpha-L-Rha-(1->3)-alpha-D-GlcNAc-PP-Und <=> H+ + dTDP + alpha-L-Rha-(1->2)-alpha-L-Rha-(1->3)-alpha-D-GlcNAc-PP-Und
  unnamed reaction, rxn60548; dG'0 -4.0 +/- 0.7 kcal/mol (eQuilibrator); MetaCyc RXN-21925
O2 + Donor-H2 + nitarsone (III) <=> Arsenite + Acceptor + 4-nitrocyclohexa-2,5-dien-1-one
  unnamed reaction, rxn60549; MetaCyc RXN-22370; not balanced as written (CPDFORMERROR)
H2O + beta-D-galactosyl-(1<->1')-N-hexadecanoylsphinganine <=> Galactose + C16 dihydroceramide
  unnamed reaction, rxn60550; dG'0 -1.4 +/- 0.6 kcal/mol (eQuilibrator); MetaCyc RXN-22898
Cholesterol + (13Z)-docos-13-enoyl-CoA <=> CoA + cholesteryl erucate
  unnamed reaction, rxn60551; dG'0 0.2 +/- 0.6 kcal/mol (eQuilibrator); MetaCyc RXN-20225
O2 + 9(S)-HPOT => 9,16-DiHpOTrE
  unnamed reaction, rxn60552; MetaCyc RXN-23472
H2O + Coumaphos => H+ + DETP + chlorferone
  unnamed reaction, rxn60553; MetaCyc RXN-20732
NADPH + 3 H+ + 2 dihydroxybenzoylserine-iron => NADP + 2 2,3-Dihydroxy-N-benzoyl-L-serine + 2 Fe+2
  unnamed reaction, rxn60554; MetaCyc RXN0-7313
H2O + a DNA-3'-deoxyribose-5-phosphate <=> H+ + 3-Hydroxy-Terminated-DNAs + DEOXY-RIBOSE-5P
  unnamed reaction, rxn60555; MetaCyc RXN-21305
UDP-N-acetylglucosamine + beta-D-Gal-(1->3)-alpha-D-GalNAc-(1->3)-alpha-D-GlcNAc-PP-Und <=> UDP + H+ + beta-D-GlcNAc-(1->3)-beta-D-Gal-(1->3)-alpha-D-GalNAc-(1->3)-alpha-D-GlcNAc-PP-undecaprenol
  unnamed reaction, rxn60556; MetaCyc RXN-21908
H2O2 + H+ + HBr + indol-3-yl sulfate => 2 H2O + 6-bromoindoxyl sulfate
  unnamed reaction, rxn60557; MetaCyc RXN-22342
H2O + Crotonyl-CoA => CoA + H+ + 2-Butenoate
  unnamed reaction, rxn60558; MetaCyc RXN-22880
Limonene-1,2-diol + a mycofactocinone <=> (1S,4R)-1-Hydroxy-2-oxolimonene + a mycofactocinol
  unnamed reaction, rxn60559; MetaCyc RXN-9410
4 NADPH + 9 H+ + Malonyl-CoA + 4-nitrobenzoyl-CoA + a holo-[aureothin polyketide synthase] <=> 3 H2O + 4 NADP + 6 CoA + 5 CO2 + (8E,10E)-2,4,8,10-tetramethyl-11-(4-nitrophenyl)-3,5-dioxoundeca-8,10-dienoyl-[aureothin polyketide synthase]
  unnamed reaction, rxn60560; MetaCyc RXN-20206; not balanced as written (MI:C:100/H:140/N:28/O:76/P:12/S:4|CI:-20)
NADP + 13,14-dihydro-prostaglandin F1alpha <=> NADPH + H+ + 13,14-dihydro-15-oxo-prostaglandin F1alpha
  unnamed reaction, rxn60561; dG'0 6.4 +/- 0.3 kcal/mol (eQuilibrator); MetaCyc RXN-23453
L-Glutamate + N5-Formyl-THF-Glu-N <=> H+ + N-formyl-L-glutamate + THF-GLU-N
  unnamed reaction, rxn60562; MetaCyc RXN-20716
NADPH + O2 + H+ + Divinyl chlorophyllide a <=> H2O + NADP + 71-hydroxychlorophyllide a2
  unnamed reaction, rxn60563; MetaCyc RXN-21288
UDP-N-acetylglucosamine + alpha-D-Glc-(1->6)-alpha-D-Glc-(1->4)-alpha-D-Gal-(1->3)-alpha-D-GlcNAc-PP-undecaprenol <=> UDP + H+ + alpha-D-Glc-(1->6)-alpha-D-Glc-(1->4)-[beta-D-GlcNAc-(1->3)]-alpha-D-GalNAc-(1->3)-alpha-D-GlcNAc-PP-undecaprenol
  unnamed reaction, rxn60564; MetaCyc RXN-21892
O2 + 2 H+ + plectaniaxanthin + 2 Reduced-ferredoxins <=> H2O + Myxol + 2 Oxidized-ferredoxins
  unnamed reaction, rxn60565; MetaCyc RXN-10646
O2 + Reduced flavin + 28-norteasterone <=> 2 H2O + H+ + Flavin + 6-dehydro-28-norteasterone
  unnamed reaction, rxn60566; MetaCyc RXN-22864
H2O + S-Adenosyl-L-methionine + L-Cysteine-Desulfurases <=> L-Methionine + 3 H+ + H2S + 5'-Deoxyadenosine + Protein-formylglycine
  unnamed reaction, rxn60567; MetaCyc RXN-20178
H2O + 8(S)-HETE => 2 GSH + 8(S)-HPETE
  unnamed reaction, rxn60568; MetaCyc RXN-23433; not balanced as written (MI:C:-20/H:-30/N:-6/O:-12/S:-2|CI:2)
Alkyl-Hydro-Peroxides + DsrC-L-Cysteine <=> H2O + H+ + Alcohols + DsrC-disulfide-form
  unnamed reaction, rxn60569; MetaCyc RXN-20699
UDP-glucose + MMFT-7 <=> UDP + H+ + MMFT-8
  unnamed reaction, rxn60570; dG'0 -1.4 +/- 0.6 kcal/mol (eQuilibrator); MetaCyc RXN-21259
UDP-D-galactopyranose + beta-D-ManNAc-(1->6)-beta-D-Galf-(1->3)-alpha-D-GlcNAc-PP-Und <=> UDP + H+ + alpha-D-Gal-(1->3)-beta-D-ManNAc-(1->6)-beta-D-Galf-(1->3)-alpha-D-GlcNAc-PP-Und
  unnamed reaction, rxn60571; dG'0 -1.5 +/- 0.5 kcal/mol (eQuilibrator); MetaCyc RXN-21877
dTDP-rhamnose + alpha-L-Rha-(1->3)-beta-L-Rha-(1->4)-alpha-D-GlcNAc-PP-Und <=> H+ + dTDP + alpha-L-Rha-(1->2)-alpha-L-Rha-(1->3)-beta-L-Rha-(1->4)-alpha-D-GlcNAc-PP-Und
  unnamed reaction, rxn60572; dG'0 -4.0 +/- 0.7 kcal/mol (eQuilibrator); MetaCyc RXN-22289
O2 + Reduced flavin + a C29-steroid <=> H2O + H+ + Flavin + a (22S)-22-hydroxy C29-steroid
  unnamed reaction, rxn60573; MetaCyc RXN-22827
Acetyl-CoA + a [protein] S-acetyl-L-cysteine <=> PROT-CYS
  unnamed reaction, rxn60574; MetaCyc RXN-20155; not balanced as written (MI:C:-25/H:-36/N:-7/O:-18/P:-3/S:-1|CI:4)
Dinoprostone <=> 11-epi-prostaglandin E2
  unnamed reaction, rxn60575; dG'0 0.0 +/- 0.0 kcal/mol (eQuilibrator); MetaCyc RXN-23411
H2O + C-terminal glycyl-N-{5-[(4-hydroxyphenyl)methyl]-4,4-dimethyl-2-oxopyrrolidin-3-yl}acetamide residue <=> N-Alkylglycine + 3-amino-5-[(4-hydroxyphenyl)methyl]-4,4-dimethyl-2-pyrrolidin-2-one
  unnamed reaction, rxn60576; MetaCyc RXN-21240
H2O + a 5'-triphospho-ribonucleotide-[mRNA] <=> Phosphate + H+ + a diphospho-5'-ribonucleotide-[mRNA]
  unnamed reaction, rxn60577; MetaCyc RXN-21860
H2O + P. gingivalis Kdo2-lipid A (penta-acylated, 4'-dephosphorylated) => Phosphate + P. gingivalis Kdo2-lipid A (penta-acylated, non-phosphorylated)
  unnamed reaction, rxn60578; dG'0 -3.7 +/- 0.4 kcal/mol (eQuilibrator); MetaCyc RXN-22273
Maltose + Acceptor <=> Donor-H2 + 3'-dehydromaltose
  unnamed reaction, rxn60579; MetaCyc RXN-22810; not balanced as written (CPDFORMERROR)
3-phosphoadenylylsulfate + DERMATAN-L-IDURONATE <=> Adenosine 3-5-bisphosphate + H+ + Dermatan-NAcGal-4-sulfates
  unnamed reaction, rxn60580; MetaCyc RXN-11555; not balanced as written (MI:H:-1/O:3/S:1|CI:-1)
O2 + 2 H+ + epi-Isozizaene + 2 Reduced-ferredoxins <=> H2O + (5S)-Albaflavenol + 2 Oxidized-ferredoxins
  epi-isozizaene 5-monooxygenase, rxn60581; MetaCyc RXN-9350
O2 + 2 H+ + 2 Reduced-ferredoxins + 14-alpha-methylsteroids <=> H2O + 2 Oxidized-ferredoxins + 14a-Hydroxymethylsteroids
  unnamed reaction, rxn60582; MetaCyc RXN-20133
Acceptor + 13,14-dihydro-prostaglandin F2alpha <=> Donor-H2 + 13,14-dihydro-15-oxo-PGF2alpha
  13,14-dihydroprostaglandin F2 alpha synthetase, rxn60583; MetaCyc RXN-23394; not balanced as written (CPDFORMERROR)
H2O + Deoxyadenosine <=> Adenine + Thyminose
  unnamed reaction, rxn60584; dG'0 -0.5 +/- 0.7 kcal/mol (eQuilibrator); MetaCyc RXN-20660
H2O + Bleomycin B2 <=> NH3 + deamido-bleomycin B2
  unnamed reaction, rxn60585; MetaCyc RXN-21219
Aerobactin + Fe+3 <=> 3 H+ + ferric aerobactin
  unnamed reaction, rxn60586; MetaCyc RXN-21841
L-Cysteine + Donor-H2 + MoCo (trioxyo) <=> H2O + L-Alanine + Acceptor + molybdenum cofactor (xanthine dehydrogenase)
  unnamed reaction, rxn60587; MetaCyc RXN-8351; not balanced as written (CPDFORMERROR)
3 GDP-mannose + P. gingivalis alpha-D-mannosyl-[allosaminyl]-phosphoglycerol-lipid A (penta-acylated) <=> 3 GDP + 3 H+ + P. gingivalis (alpha-D-mannosyl)4-[allosaminyl]-phosphoglycerol-lipid A (penta-acylated)
  unnamed reaction, rxn60588; MetaCyc RXN-22257
O2 + N-(1-deoxy-D-fructos-1-yl)-L-glutamine => H2O2 + H+ + 4-carbamoyl-2-[(E)-[(3S,4R,5R)-3,4,5,6-tetrahydroxy-2-oxohexylidene]amino]butanoate
  unnamed reaction, rxn60589; MetaCyc RXN-22791
Donor-H2 + yaequinolone D <=> H2O + Acceptor + penigequinolone B
  unnamed reaction, rxn60590; MetaCyc RXN-23358; not balanced as written (CPDFORMERROR)
H2O + patellamide C precursor peptide containing azoline residues <=> Peptides-holder + patellamide C precursor peptide lacking leader peptide
  unnamed reaction, rxn60591; MetaCyc RXN-21197
S-Adenosyl-L-methionine + a 5'-(5'-triphosphoguanosine)-AACA-[mRNA] <=> S-Adenosyl-homocysteine + H+ + a 5'-(5'-triphosphoguanosine)-AmACA-[mRNA]
  unnamed reaction, rxn60592; MetaCyc RXN-21821
O2 + 3-(2-hydroxy-2-methylpropyl)benzene-1,2-diol => H+ + (2Z,4E)-2,8-dihydroxy-8-methyl-6-oxonona-2,4-dienoate
  unnamed reaction, rxn60593; MetaCyc RXN-22233
2 H2O + umbilicarate => 2 H+ + 2 Orsellinate + 2-O-methylorsellinate
  unnamed reaction, rxn60594; MetaCyc RXN-22771
NADH + O2 + 2 H+ + 3,4-Dichloroaniline => NAD + NH3 + 3,4-dichlorocatechol
  aniline dioxygenase, rxn60595; MetaCyc RXN-15527
S-Adenosyl-L-methionine + hydrogen (1S)-1-[(2S)-2-amino-4-methylpentanamido]ethylphosphonate => S-Adenosyl-homocysteine + H+ + (1S)-1-[(2S)-2-amino-4-methylpentanamido]ethyl(methoxy)phosphinate
  unnamed reaction, rxn60596; MetaCyc RXN-21177
3 H+ + 3 Malonyl-CoA + Octanoyl-CoA + Polyketide-ACP-Proteins <=> H2O + 4 CoA + 3 CO2 + 3-heptyl-2,4-dihydroxy-6-methylbenzoyl-[pks]
  unnamed reaction, rxn60597; MetaCyc RXN-22746
NADH + O2 + H+ + Catechol => H2O + NAD + Pyrogallol
  unnamed reaction, rxn60598; MetaCyc RXN-23321
O2 + 2 H+ + 2 FERROCYTOCHROME-B5 + (3beta,9beta)-4alpha-demethyl-4alpha-methylhydroxy-9,19-cyclolanost-3-ol <=> 2 H2O + 2 FERRICYTOCHROME-B5 + (3beta,9beta)-4alpha-demethyl-4alpha-formyl-9,19-cyclolanost-3-ol
  unnamed reaction, rxn60599; MetaCyc RXN-21160
ATP + CoA + a medium-chain 2-methyl-branched fatty acid <=> PPi + AMP + a medium-chain 2-methyl fatty acyl-CoA
  unnamed reaction, rxn60600; MetaCyc RXN-21777
GDP-beta-L-fucose + beta-D-Gal-(1->4)-beta-D-GlcNAc-(1->3)-{beta-D-Gal-(1->4)-[alpha-L-Fuc-(1->3)]-alpha-D-GlcNAc-(1->2)}2-[alpha-D,D-Hep-(1->3)]3-alpha-D-Glu-(1->3)-[alpha-D-Glu-(1->6)]3-alpha-D,D-Hep-(1->3)-beta-L-Fuc-(1->3)-alpha-D-GlcNAc-diphospho-ditrans,octacis-undecaprenol <=> GDP + H+ + beta-D-Gal-(1->4)-[alpha-L-Fuc-(1->3)]-beta-D-GlcNAc-(1->3)-{beta-D-Gal-(1->4)-[alpha-L-Fuc-(1->3)]-alpha-D-GlcNAc-(1->2)}2-[alpha-D,D-Hep-(1->3)]3-alpha-D-Glu-(1->3)-[alpha-D-Glu-(1->6)]3-alpha-D,D-Hep-(1->3)-beta-L-Fuc-(1->3)-alpha-D-GlcNAc-diphospho-ditrans,octacis-undecaprenol
  unnamed reaction, rxn60601; dG'0 -2.1 +/- 0.6 kcal/mol (eQuilibrator); MetaCyc RXN2DNV-34
NADP + Fucosterol <=> NADPH + H+ + 5-dehydroisoavenasterol
  unnamed reaction, rxn60602; MetaCyc RXN-22198
Geranylgeranyl diphosphate <=> PPi + hydropyrene
  unnamed reaction, rxn60603; MetaCyc RXN-20046
S-Adenosyl-L-methionine + 2 Donor-H2 + a peptide containing Xaa-Tyr-Gly motif <=> L-Methionine + Tyramine + 5'-Deoxyadenosine + 2 Acceptor + a peptide containing 2-oxo-beta-amino acid-Gly
  unnamed reaction, rxn60604; MetaCyc RXN-23293; not balanced as written (CPDFORMERROR)
O2 + LTA4 + Donor-H2 <=> Acceptor + (5S,7E,9E,11Z,13E,15S)-15-hydroperoxy-5-hydroxyicosa-7,9,11,13-tetraenoate
  unnamed reaction, rxn60605; MetaCyc RXN-20577; not balanced as written (CPDFORMERROR)
Cerberigenin + UDP-6-deoxygalactose <=> UDP + H+ + digiproside
  unnamed reaction, rxn60606; dG'0 -2.1 +/- 0.5 kcal/mol (eQuilibrator); MetaCyc RXN-9822
NAD + Prostaglandin B1 <=> NADH + H+ + 15-oxo-prostaglandin A1
  unnamed reaction, rxn60607; MetaCyc RXN-21137
NAD + (3S)-3-hydroxy-homoplatensic-CoA <=> NADH + H+ + 3-oxo-homoplatensic-CoA
  unnamed reaction, rxn60608; MetaCyc RXN-21760
UDP-2-N-[(3R)-3-hydroxyoctadecanoyl]-3-O-[(3R)-3-hydroxyhexadecanoyl]-alpha-D-glucosamine + lipid X (H. pylori) <=> UDP + H+ + lipid A disaccharide (H. pylori)
  unnamed reaction, rxn60609; dG'0 -3.6 +/- 0.5 kcal/mol (eQuilibrator); MetaCyc RXN2DNV-2
dTDP-3-acetamido-3,6-dideoxy-alpha-D-galactopyranose + alpha-D-Glc-(1->4)-alpha-D-GalNAc-(1->3)-alpha-D-GlcNAc-PP-undecaprenol <=> H+ + dTDP + beta-D-FucNAc-(1->6)-alpha-D-Glc-(1->4)-alpha-D-GalNAc-(1->3)-alpha-D-GlcNAc-PP-undecaprenol
  unnamed reaction, rxn60610; dG'0 -5.5 +/- 0.7 kcal/mol (eQuilibrator); MetaCyc RXN-22176
NAD + 2-hydroxy-4-methylthiobutanoate <=> NADH + H+ + 4-methylthio 2-oxobutyrate
  unnamed reaction, rxn60611; dG'0 6.4 +/- 0.3 kcal/mol (eQuilibrator); MetaCyc RXN-22708
H2O + 1-Acyl-sn-glycerols <=> Glycerol + Fatty-Acids
  unnamed reaction, rxn60612; MetaCyc 3.1.1.23-RXN
3-dehydro-alpha-D-glucose => H2O + (2R,3R)-3,5-dihydroxy-2-(hydroxymethyl)-2,3-dihydropyran-4-one
  unnamed reaction, rxn60613; dG'0 -7.2 +/- 0.6 kcal/mol (eQuilibrator); MetaCyc RXN-23267
H2O + an N-arachidonoyl-1-lysophosphatidylethanolamine <=> Fatty-Acids + N-(5Z,8Z,11Z,14Z-eicosatetraenoyl)-sn-glycero-3-phosphoethanolamine
  unnamed reaction, rxn60614; MetaCyc RXN-20561
Phosphate + CPD0-1027 <=> Glucose-1-phosphate + Amylotriose
  unnamed reaction, rxn60615; MetaCyc RXN-21092; not balanced as written (MI:C:-36/H:-58/O:-30/R:-2)
NADP + (7R,11S,16S)-7-hydroxy-ent-kauran-11,16-epoxy-19-oate <=> NADPH + H+ + (11S,16S)-7-oxo-ent-kauran-11,16-epoxy-19-oate
  unnamed reaction, rxn60616; MetaCyc RXN-21741
UDP-glucosamine + beta-Glc-(1->4)-Kdo-(2->4)-[beta-GlcN-(1->4)-beta-GlcN-(1->3)-alpha-Man-(1->5)]-Kdo-(2->6)-[lipid A] (Brucella) <=> UDP + H+ + beta-Glc-(1->4)-Kdo-(2->4)-{beta-GlcN-(1->4)-[beta-GlcN-(1->6)]-beta-GlcN-(1->3)-alpha-Man-(1->5)}-Kdo-(2->6)-[lipid A] (Brucella)
  unnamed reaction, rxn60617; dG'0 -3.9 +/- 0.5 kcal/mol (eQuilibrator); MetaCyc RXN2B4Q-61
L-Serine + UDP-3-acetamido-2-amino-2,3-dideoxy-alpha-D-glucuronate <=> H2O + UDP-3-acetamido-2-(seryl)amino-2,3-dideoxy-alpha-D-glucuronate
  unnamed reaction, rxn60618; dG'0 0.6 +/- 0.6 kcal/mol (eQuilibrator); MetaCyc RXN-22155
GDP-mannose + [alpha-D-Man-(1->6)]60-(Man9GlcNAc2-[protein] <=> GDP + H+ + {[alpha-D-Man-(1->2)]-alpha-D-Man-(1->6)}60-(Man9GlcNAc2-[protein]
  unnamed reaction, rxn60619; MetaCyc RXN-22689; not balanced as written (MI:C:66/H:110/O:55)
Enterobactin + Fe+3 <=> 6 H+ + ferric enterobactin
  unnamed reaction, rxn60620; MetaCyc RXN-20002
ATP + 3 H+ + a (3R)-3-isocyanyl-fatty acid <=> PPi + a (3R)-3-isocyanyl-fatty acyl-adenylate
  unnamed reaction, rxn60621; MetaCyc RXN-23245; not balanced as written (CI:-2)
H2O + a 1-acyl-sn-glycero-3-phospho-L-serine <=> Glycerophosphoserine + Fatty-Acids
  unnamed reaction, rxn60622; MetaCyc RXN-20544
H2O + an L-alanyl-[tRNAPro] <=> L-Alanine + PRO-tRNAs
  unnamed reaction, rxn60623; MetaCyc RXN-21072
NADPH + H+ + 10-methylideneoctadecanoate => NADP + Tuberculostearic acid
  unnamed reaction, rxn60624; dG'0 -15.4 +/- 0.4 kcal/mol (eQuilibrator); MetaCyc RXN-21609
1-Alkyl-sn-glycero-3-phosphoethanolamine + Organyl-acyl-glycero-phosphocholines <=> 1-Alkyl-sn-glycero-3-phosphocholines + 1-Alkyl-2-acyl-glycerol-P-Etn
  unnamed reaction, rxn60625; MetaCyc 2.3.1.148-RXN; not balanced as written (MI:C:1/H:2)
2 beta-D-GalNAc-(1->3)-alpha-L-Rha-(1->4)-alpha-D-Glc-(1->4)-beta-D-Gal-(1->3)-GalNAc-PP-Und <=> H+ + Bactoprenyl diphosphate + Escherichia coli serotype O:117 O antigen
  unnamed reaction, rxn60626; MetaCyc RXN-22134; not balanced as written (MI:C:34/H:55/N:2/O:24/R:1)
Phosphate + beta-D-glucosyl-(1->4)-D-galactose <=> Glucose-1-phosphate + Galactose
  unnamed reaction, rxn60627; dG'0 0.9 +/- 0.1 kcal/mol (openTECR); MetaCyc RXN-22645
UDP-2-N-[(3R)-3-hydroxytetradecanoyl]-3-O-[(3R)-3-hydroxydodecanoyl]-alpha-D-glucosamine + lipid X (Vibrio cholerae serogroup O1 El Tor) <=> UDP + H+ + lipid A disaccharide (Vibrio cholerae serogroup O1 El Tor)
  unnamed reaction, rxn60628; dG'0 -3.6 +/- 0.5 kcal/mol (eQuilibrator); MetaCyc RXN-23219
ATP + a 1-acyl-2-(5Z,8Z,11Z,14Z-eicosatetraenoyl)-sn-glycero-3-phospho-(1D-myo-inositol) <=> ADP + H+ + a 1-acyl-2-arachidonoyl-phosphatidylinositol 4-phosphate
  unnamed reaction, rxn60629; MetaCyc RXN-20526